Acrosome Reaction and Sperm:Oocyte Membrane Binding

Organism: Homo sapiens
Source: Reactome R-HSA-1300645; GO: acrosome reaction (GO:0007340)

Parent pathway: Fertilization

The acrosome reaction is stimulated by zona pellucida binding and subsequent downstream events, including Ca2+ influx. Proacrosin cleavage is the hallmark event of the acrosome reaction.
After the acrosome reactome the sperm has passed through the cumulus cells and the zona pellucida. The membrane of the sperm head and the membrane of the oocyte are drawn together through the interaction of the sperm-bound protein Izumo and the ooctye CD9 membrane protein.
Evidence (PubMed): 20364096

Steps in order:

Reaction 1: Acrosin Cleavage
Acrosin is localized in the acrosomal matrix as an enzymatically inactive zymogen, proacrosin. Upon stimulation by zona pellucida binding and ca2+ influx, proacrosin is cleaved into a heavy and light chain.
Equation: ACR(20-421) → ACR(20-42) + ACR(43-343)
Takes place in: extracellular region
Catalyst: ACR(20-421), protease binding
Evidence (PubMed): 11080640
Follows, from another pathway: Association of ADAM and B4GALT1 With ZP3 (in Interaction With Cumulus Cells And The Zona Pellucida)
Leads to: step 2

Reaction 2: Association of Acrosin Heavy and Light Chain
The heavy and light chain proacrosin cleavage products bind to form an active acrosin complex.
Equation: ACR(20-42) + ACR(43-343) → Acrosin Heavy:light chain
Takes place in: extracellular region
Where:
  Acrosin Heavy:light chain = complex of ACR(20-42), ACR(43-343)
Evidence (PubMed): 11080640
Leads to: step 3

Reaction 3: CD9:Izumo Binding
The mebrane of the post-acrosomal reaction sperm and the membrane of the oocyte are bound to one another by the CD9 transmembrane protein on the oocyte and the Izumo transmembrane protein on the sperm.
Equation: CD9 + Izumo → CD9:Izumo
Takes place in: plasma membrane
Where:
  Izumo = any of IZUMO1, IZUMO2, IZUMO3, IZUMO4
  CD9:Izumo = complex of CD9, Izumo
Evidence (PubMed): 19658160, 15047933, 19335925

Genes (6): ACR, CD9, IZUMO1, IZUMO2, IZUMO3, IZUMO4